Organism: Schizosaccharomyces pombe
Source: Gene Ontology annotations (PomBase)

Targets (1):
- ned8 (SPBC12D12.08c), ubiquitin-like protein modifier for cullin Ned8: target of deNEDDylase activity, direct assay, during or as part of protein deneddylation, PMID 23496905

Protein: uch1
Regulator gene: SPAC27F1.03c, ubiquitin hydrolase Uch1
